Fatty acid elongation in Rhodotorula toruloides
Subsystem of rhto, a genome-scale metabolic model of Rhodotorula toruloides. It holds 35 reactions and 7 genes.

reaction | equation | compartment | EC | gene rule | PMID
r_0844: peroxisomal acyl-CoA thioesterase | decanoyl-CoA + H2O → CoA + decanoate + H+ | peroxisome | 3.1.2.2 | RHTO_01116 | -
r_2151: enoyl-ACP reductase (butanoyl-ACP) | H+ + NADPH + trans-but-2-enoyl-ACP → NADP(+) + butanoyl-ACP | mitochondrion | 1.3.1.104 | RHTO_00685 | -
r_2152: enoyl-ACP reductase (hexanoyl-ACP) | H+ + NADPH + trans-hex-2-enoyl-ACP → NADP(+) + hexanoyl-ACP | mitochondrion | 1.3.1.104 | RHTO_00685 | -
r_2153: enoyl-ACP reductase (octanoyl-ACP) | H+ + NADPH + trans-oct-2-enoyl-ACP → NADP(+) + octanoyl-ACP | mitochondrion | 1.3.1.104 | RHTO_00685 | -
r_2154: elongase I (3-oxotetradecanoyl-CoA) | lauroyl-CoA + malonyl-CoA + H+ → CO2 + CoA + 3-oxotetradecanoyl-CoA | endoplasmic reticulum membrane | 2.3.1.199 | RHTO_02657 | -
r_2161: B-ketoacyl-CoA reductase ((S)-3-hydroxytetradecanoyl-CoA) | H+ + 3-oxotetradecanoyl-CoA + NADPH → NADP(+) + (S)-3-hydroxytetradecanoyl-CoA | endoplasmic reticulum membrane | 1.1.1.330 | RHTO_05562 | -
r_2168: B-hydroxyacyl-CoA dehydratase (trans-tetradec-2-enoyl-CoA) | (S)-3-hydroxytetradecanoyl-CoA ⇌ H2O + trans-tetradec-2-enoyl-CoA | endoplasmic reticulum membrane | 4.2.1.134 | RHTO_03657 | -
r_2175: trans-2-enoyl-CoA reductase (n-C14:0CoA) | H+ + NADPH + trans-tetradec-2-enoyl-CoA → myristoyl-CoA + NADP(+) | endoplasmic reticulum membrane | 1.3.1.93 | RHTO_05958 | -
r_2155: elongase I (3-oxopalmitoyl-CoA) | malonyl-CoA + H+ + myristoyl-CoA → CO2 + CoA + 3-oxopalmitoyl-CoA | endoplasmic reticulum membrane | 2.3.1.199 | RHTO_02657 | -
r_2162: B-ketoacyl-CoA reductase ((S)-3-hydroxypalmitoyl-CoA) | H+ + 3-oxopalmitoyl-CoA + NADPH → NADP(+) + (S)-3-hydroxypalmitoyl-CoA | endoplasmic reticulum membrane | 1.1.1.330 | RHTO_05562 | -
r_2169: B-hydroxyacyl-CoA dehydratase (trans-hexadec-2-enoyl-CoA) | (S)-3-hydroxypalmitoyl-CoA ⇌ H2O + trans-hexadec-2-enoyl-CoA | endoplasmic reticulum membrane | 4.2.1.134 | RHTO_03657 | -
r_2176: trans-2-enoyl-CoA reductase (n-C16:0CoA) | H+ + NADPH + trans-hexadec-2-enoyl-CoA → palmitoyl-CoA + NADP(+) | endoplasmic reticulum membrane | 1.3.1.93 | RHTO_05958 | -
r_2156: elongase II (3-oxooctadecanoyl-CoA) | malonyl-CoA + H+ + palmitoyl-CoA → CO2 + CoA + 3-oxooctadecanoyl-CoA | endoplasmic reticulum membrane | 2.3.1.199 | RHTO_02657 | -
r_2163: B-ketoacyl-CoA reductase (3-hydroxyoctadecanoyl-CoA) | H+ + 3-oxooctadecanoyl-CoA + NADPH → NADP(+) + 3-hydroxyoctadecanoyl-CoA | endoplasmic reticulum membrane | 1.1.1.330 | RHTO_05562 | -
r_2170: B-hydroxyacyl-CoA dehydratase (trans-octadec-2-enoyl-CoA) | 3-hydroxyoctadecanoyl-CoA ⇌ H2O + trans-octadec-2-enoyl-CoA | endoplasmic reticulum membrane | 4.2.1.134 | RHTO_03657 | -
r_2177: trans-2-enoyl-CoA reductase (n-C18:0CoA) | H+ + NADPH + trans-octadec-2-enoyl-CoA → stearoyl-CoA + NADP(+) | endoplasmic reticulum membrane | 1.3.1.93 | RHTO_05958 | -
r_2157: elongase II or III (3-oxoicosanoyl-CoA) | malonyl-CoA + H+ + stearoyl-CoA → CO2 + CoA + 3-oxoicosanoyl-CoA | endoplasmic reticulum membrane | 2.3.1.199 | RHTO_02657 | -
r_2164: B-ketoacyl-CoA reductase (3-hydroxyicosanoyl-CoA) | H+ + 3-oxoicosanoyl-CoA + NADPH → NADP(+) + 3-hydroxyicosanoyl-CoA | endoplasmic reticulum membrane | 1.1.1.330 | RHTO_05562 | -
r_2171: B-hydroxyacyl-CoA dehydratase (trans-icos-2-enoyl-CoA) | 3-hydroxyicosanoyl-CoA ⇌ H2O + trans-icos-2-enoyl-CoA | endoplasmic reticulum membrane | 4.2.1.134 | RHTO_03657 | -
r_2178: trans-2-enoyl-CoA reductase (n-C20:0CoA) | H+ + NADPH + trans-icos-2-enoyl-CoA → icosanoyl-CoA + NADP(+) | endoplasmic reticulum membrane | 1.3.1.93 | RHTO_05958 | -
r_2158: elongase II or III (3-oxodocosanoyl-CoA) | malonyl-CoA + H+ + icosanoyl-CoA → CO2 + CoA + 3-oxodocosanoyl-CoA | endoplasmic reticulum membrane | 2.3.1.199 | RHTO_02657 | -
r_2165: B-ketoacyl-CoA reductase (3-hydroxydocosanoyl-CoA) | H+ + 3-oxodocosanoyl-CoA + NADPH → NADP(+) + 3-hydroxydocosanoyl-CoA | endoplasmic reticulum membrane | 1.1.1.330 | RHTO_05562 | -
r_2172: B-hydroxyacyl-CoA dehydratase (trans-docos-2-enoyl-CoA) | 3-hydroxydocosanoyl-CoA ⇌ H2O + trans-docos-2-enoyl-CoA | endoplasmic reticulum membrane | 4.2.1.134 | RHTO_03657 | -
r_2179: trans-2-enoyl-CoA reductase (n-C22:0CoA) | H+ + NADPH + trans-docos-2-enoyl-CoA → docosanoyl-CoA + NADP(+) | endoplasmic reticulum membrane | 1.3.1.93 | RHTO_05958 | -
r_2159: elongase II or III (3-oxotetracosanoyl-CoA) | malonyl-CoA + H+ + docosanoyl-CoA → CO2 + CoA + 3-oxotetracosanoyl-CoA | endoplasmic reticulum membrane | 2.3.1.199 | RHTO_02657 | -
r_2166: B-ketoacyl-CoA reductase (3-hydroxytetracosanoyl-CoA) | H+ + 3-oxotetracosanoyl-CoA + NADPH → NADP(+) + 3-hydroxytetracosanoyl-CoA | endoplasmic reticulum membrane | 1.1.1.330 | RHTO_05562 | -
r_2173: B-hydroxyacyl-CoA dehydratase (trans-tetracos-2-enoyl-CoA) | 3-hydroxytetracosanoyl-CoA ⇌ H2O + trans-tetracos-2-enoyl-CoA | endoplasmic reticulum membrane | 4.2.1.134 | RHTO_03657 | -
r_2180: trans-2-enoyl-CoA reductase (n-C24:0CoA) | H+ + NADPH + trans-tetracos-2-enoyl-CoA → tetracosanoyl-CoA + NADP(+) | endoplasmic reticulum membrane | 1.3.1.93 | RHTO_05958 | -
r_2160: elongase III (3-oxohexacosanoyl-CoA) | malonyl-CoA + H+ + tetracosanoyl-CoA → CO2 + CoA + 3-oxohexacosanoyl-CoA | endoplasmic reticulum membrane | 2.3.1.199 | RHTO_02657 | -
r_2167: B-ketoacyl-CoA reductase ((S)-3-hydroxyhexacosanoyl-CoA) | H+ + 3-oxohexacosanoyl-CoA + NADPH → NADP(+) + (S)-3-hydroxyhexacosanoyl-CoA | endoplasmic reticulum membrane | 1.1.1.330 | RHTO_05562 | -
r_2174: B-hydroxyacyl-CoA dehydratase (trans-hexacos-2-enoyl-CoA) | (S)-3-hydroxyhexacosanoyl-CoA ⇌ H2O + trans-hexacos-2-enoyl-CoA | endoplasmic reticulum membrane | 4.2.1.134 | RHTO_03657 | -
r_2181: trans-2-enoyl-CoA reductase (n-C26:0CoA) | H+ + NADPH + trans-hexacos-2-enoyl-CoA → NADP(+) + hexacosanoyl-CoA | endoplasmic reticulum membrane | 1.3.1.93 | RHTO_05958 | -
r_2232: peroxisomal acyl-CoA thioesterase (4:0) | H2O + butanoyl-CoA → CoA + H+ + butyrate | peroxisome | 3.1.2.2 | RHTO_01116 | -
r_2233: peroxisomal acyl-CoA thioesterase (6:0) | H2O + hexanoyl-CoA → CoA + H+ + hexanoate | peroxisome | 3.1.2.2 | RHTO_01116 | -
t_0032: oleoyl-CoA desaturase (n-C18:1CoA - n-C18:2CoA), ER membrane | H+ + oxygen + NADH + oleoyl-CoA → linoleoyl-CoA + 2 H2O + NAD | endoplasmic reticulum membrane | 1.14.19.1 | RHTO_03911 | -

Genes: RHTO_01116, RHTO_00685, RHTO_02657, RHTO_05562, RHTO_03657, RHTO_05958, RHTO_03911